rosR regulon
Corynebacterium glutamicum ATCC 13032, Abasy Atlas

Regulator gene: cg1324

Activated targets (15):
- porB (cg1109), anion-specific porin precursor: weak evidence
- glgE (cg1382), alpha-amylase: weak evidence
- narI (cg1341), respiratory nitrate reductase 2 gamma chain: strong evidence
- cg1345, nitrate/nitrite transporter: strong evidence
- cg2773: weak evidence
- cg1671, hypothetical protein: weak evidence
- gluB (cg2137), glutamate binding protein: weak evidence
- gluC (cg2138), glutamate permease: weak evidence
- gluA (cg2136), glutamate uptake system ATP-binding protein: weak evidence
- cg1342, nitrate reductase delta chain: strong evidence
- cg1344, nitrate reductase 2, alpha subunit: strong evidence
- cg2649: weak evidence
- cg0416, hypothetical protein: weak evidence
- cg0415, low molecular weight phosphotyrosine protein phosp: weak evidence
- narH (cg1343), respiratory nitrate reductase oxidoreduct: strong evidence

Repressed targets (43):
- cg1849: strong evidence
- cg3289: weak evidence
- cg3288: weak evidence
- cg1150, hypothetical protein: strong evidence
- cg2485, alkaline phosphatase: weak evidence
- cg0824, transposase: weak evidence
- copS (cg3284), two component sensor kinase: weak evidence
- cg0072: weak evidence
- cg2599, pirin: weak evidence
- cg1850: strong evidence
- cg2844, ABC-type phosphate transport system, permease component: weak evidence
- cg3272, hypothetical protein: weak evidence
- cg3273: weak evidence
- cg0408: weak evidence
- cg3274: weak evidence
- cg1426, glutathione S-transferase: strong evidence
- cg3085, alkanal monooxygenase subunit alpha: strong evidence
- cg3084, K+ transport flavoprotein: strong evidence
- cg1255, HNH endonuclease: weak evidence
- cg3004, succinic semialdehyde dehydrogenase: weak evidence
- cg3291, Crp family regulatory protein: weak evidence
- cg3293, hypothetical protein: weak evidence
- cg0823, nitrilotriacetate monooxygenase component A: weak evidence
- cg2953, benzaldehyde dehydrogenase: weak evidence
- cg1322, hypothetical protein: strong evidence
- cg1001, large conductance mechanosensitive channel: weak evidence
- msrA (cg3236), methionine sulfoxide reductase A: weak evidence
- cg3413, branched-chain amino acid permease (azaleucine resistance): weak evidence
- cg3295, cation transport ATPase: weak evidence
- cg1848, coenzyme F420-dependent N5,N10-methylene tetrahydromethanopterin reductase or related flavin-dependent: strong evidence
- sodA (cg3237), manganese superoxide dismutase: weak evidence
- cg3258, ribosomal pseudouridine synthase: weak evidence
- cg3418, hypothetical protein: weak evidence
- cg0384, ribosomal large subunit pseudouridine synthase C: weak evidence
- cg2426, transposase: weak evidence
- cg2504, hypothetical protein: weak evidence
- cg0144, ribitol transporter: weak evidence
- cg0364: weak evidence
- cg2759, transposase: weak evidence
- cg3329, hypothetical protein: weak evidence
- cg0292, transposase: weak evidence
- cg2329, coenzyme F420-dependent N5,N10-methylene tetrahydromethanopterin reductase or related flavin-dependent: strong evidence
- rosR (cg1324), MarR family transcriptional regulator: strong evidence
